Escin
Rattus norvegicus, Comparative Toxicogenomics Database, MeSH D004928

Interactions in context:
- [Escin affects the susceptibility to Calcium] which results in increased phosphorylation of MYL9 protein (PMID 29660437)
- [Escin affects the susceptibility to Guanosine 5'-O-(3-Thiotriphosphate)] which results in increased phosphorylation of MYL9 protein (PMID 29660437)
- Glycodeoxycholic Acid inhibits the reaction [[Escin affects the susceptibility to Calcium] which results in increased phosphorylation of MYL9 protein] (PMID 29660437)
- Glycodeoxycholic Acid inhibits the reaction [[Escin affects the susceptibility to Guanosine 5'-O-(3-Thiotriphosphate)] which results in increased phosphorylation of MYL9 protein] (PMID 29660437)
- Y 27632 inhibits the reaction [[Escin affects the susceptibility to Calcium] which results in increased phosphorylation of MYL9 protein] (PMID 29660437)
- Y 27632 inhibits the reaction [[Escin affects the susceptibility to Guanosine 5'-O-(3-Thiotriphosphate)] which results in increased phosphorylation of MYL9 protein] (PMID 29660437)
- [Escin affects the susceptibility to Guanosine 5'-O-(3-Thiotriphosphate)] which results in increased localization of RHOA protein (PMID 29660437)
- Glycodeoxycholic Acid inhibits the reaction [[Escin affects the susceptibility to Guanosine 5'-O-(3-Thiotriphosphate)] which results in increased localization of RHOA protein] (PMID 29660437)

Effects on cell and tissue processes:
- Escin results in increased positive regulation of vascular permeability, in Muscle, Smooth, Vascular, Cell Line, Transformed (PMID 29660437)
